Complex: Gli3-Kif7 complex
Species: Mus musculus
Database: CORUM
Functions: smoothened signaling pathway
Cell line: NIH 3T3 cells
Purification: coimmunoprecipitation
Reference: PMID 19592253

Subunits (2):
- Gli3 (GLI-Kruppel family member GLI3): Transcriptional activator GLI3
- Kif7 (kinesin family member 7): Kinesin-like protein KIF7
